ferroxamine minus Fe(3) (cpd15463) in ModelSEED biochemistry

formula C25H49N6O8, charge 1, mass 561.0

BiGG feoxam_un

Formed in:
- 4 H+ + FADH2 + 2 Ferroxamine <=> FAD + 2 Fe+2 + 2 ferroxamine minus Fe(3) (rxn08511)
- 4 H+ + FMNH2 + 2 Ferroxamine <=> FMN + 2 Fe+2 + 2 ferroxamine minus Fe(3) (rxn08512)
- 4 H+ + Reduced riboflavin + 2 Ferroxamine <=> Riboflavin + 2 Fe+2 + 2 ferroxamine minus Fe(3) (rxn08513)
- H+ [outside] + ferroxamine minus Fe(3) [outside] <=> H+ [inside] + ferroxamine minus Fe(3) [third compartment] (rxn08515)
- H+ [outside] + ferroxamine minus Fe(3) [inside] <=> H+ [inside] + ferroxamine minus Fe(3) [outside] (rxn08516)
Consumed in:
- Fe+3 + ferroxamine minus Fe(3) <=> 3 H+ + Ferroxamine (rxn08510)